MNXR130135: streptopain

Reaction: AG-3-nitrotyrosine + 2-Aminobenzoyl-AIR = 2-Aminobenzoyl-AIRAG-3-nitrotyrosine + H2O
Not balanced or not checked.
Compounds:
- AG-3-nitrotyrosine (MNXM162303; sabiorkM:26027)
- 2-Aminobenzoyl-AIR (MNXM165695; sabiorkM:26038)
- 2-Aminobenzoyl-AIRAG-3-nitrotyrosine (MNXM165696; sabiorkM:26039)
- H2O (WATER; mnx:WATER), H2O, charge 0, SMILES [H]O[H]
EC numbers: 3.4.22.10 (streptopain)

The same reaction in each source database:
- SABIO-RK 10898: H2O + 2-Aminobenzoyl-AIRAG-3-nitrotyrosine = AG-3-nitrotyrosine + 2-Aminobenzoyl-AIR
